Reaction: NADH + H(+) + NH4(+) + 3-methyl-2-oxobutanoate = L-valine + NAD(+) + H2O
Mass and charge balanced.
Compounds:
- NADH (MNXM10; chebi:57945), C21H27N7O14P2, charge -2, SMILES NC(=O)C1=CN([C@@H]2O[C@H](COP(=O)([O-])OP(=O)([O-])OC[C@H]3O[C@@H](N4C=NC5=C4N=CN=C5N)[C@H](O)[C@@H]3O)[C@@H](O)[C@H]2O)C=CC1
- H(+) (MNXM1; mnx:PROTON), H, charge 1, SMILES [H+]
- NH4(+) (MNXM729302; chebi:28938), H4N, charge 1, SMILES [H][N+]([H])([H])[H]
- 3-methyl-2-oxobutanoate (MNXM732866; chebi:11851), C5H7O3, charge -1, SMILES CC(C)C(=O)C(=O)[O-]
- L-valine (MNXM199; chebi:57762), C5H11NO2, charge 0, SMILES CC(C)[C@H]([NH3+])C(=O)[O-]
- NAD(+) (MNXM8; chebi:57540), C21H26N7O14P2, charge -1, SMILES NC(=O)C1=CC=C[N+]([C@@H]2O[C@H](COP(=O)([O-])OP(=O)([O-])OC[C@H]3O[C@@H](N4C=NC5=C4N=CN=C5N)[C@H](O)[C@@H]3O)[C@@H](O)[C@H]2O)=C1
- H2O (WATER; mnx:WATER), H2O, charge 0, SMILES [H]O[H]

The same reaction in each source database:
- BiGG: 3-Methyl-2-oxobutanoate + H+ + Nicotinamide adenine dinucleotide - reduced + Ammonium = H2O H2O + Nicotinamide adenine dinucleotide + L-Valine
- KEGG: L-Valine + H2O + NAD+ <=> 3-Methyl-2-oxobutanoic acid + Ammonia + NADH + H+
- MetaCyc: L-valine + H2O + NAD+ <=> 3-methyl-2-oxobutanoate + ammonium + NADH + H+
- Rhea: L-valine + NAD(+) + H2O = 3-methyl-2-oxobutanoate + NH4(+) + NADH + H(+)
- SABIO-RK: NAD+ + H2O + L-Valine = NADH + H+ + NH3 + alpha-Ketovaline
- ModelSEED: H2O + NAD + L-Valine = NADH + NH3 + H+ + 3-Methyl-2-oxobutanoate
- VMH: Water + Nicotinamide adenine dinucleotide + L-valine => h + Nicotinamide adenine dinucleotide - reduced + Ammonium + 3-methyl-2-oxobutanoate

Names: Valine dehydrogenase; L-valine:NAD+ oxidoreductase(deaminating); L-Valine:NAD+ oxidoreductase(deaminating); R01434; valine dehydrogenase; valine dehydrogenase (NAD+); VALDHr; phenylalanine dehydrogenase; valine dehydrogenase (NAD(+)); valine dehydrogenase (NADP(+)); leucine dehydrogenase
EC numbers: 1.4.1.-; 1.4.1.20 (phenylalanine dehydrogenase); 1.4.1.23 (valine dehydrogenase (NAD(+))); 1.4.1.8 (valine dehydrogenase (NADP(+))); 1.4.1.9 (leucine dehydrogenase)
Source identifiers: BiGG VALDHr, KEGG R01434, MetaCyc RXN-13184, Rhea 30763, SABIO-RK 1619, ModelSEED rxn01045, ModelSEED rxn30554, VMH L_VALMOD
MetaNetX MNXR105183
